Pathway figure: How various environmental, dietary, and pathological agents induce oxidative stress and trigger intestinal diseases including inflammatory bowel diseases
Paper: Therapeutic Agents Targeting the Nrf2 Signaling Pathway to Combat Oxidative Stress and Intestinal Inflammation in Veterinary and Translational Medicine. Muhammad Zahoor Khan, et al. Vet Sci. 2026 Jan;13(1). PMC12846341, F1
Possible Homo sapiens genes, matched automatically to the figure's text: CUL3, KEAP1, CAT, CLDN1, OCLN, CLDN3
Possible Mus musculus genes, matched automatically to the figure's text: Cul3, Keap1, 106821731, Cat, Nq1, Cldn1, Ocln, Cldn3

Caption: Schematic representation of how various environmental, dietary, and pathological agents induce oxidative stress and trigger intestinal diseases including inflammatory bowel diseases. The figure illustrates the pathways leading from oxidative stress inducers to cellular damage, barrier dysfunction, and chronic inflammation in the gastrointestinal tract
